MNXR163024: reaction in the MetaNetX namespace

Reaction: (S)-3-Hydroxyoctanoyl-CoA (MNXM1093444) = Trans oct-2-enoyl-coa (MNXM1094301) + H2O (WATER)
Not balanced or not checked.

The same reaction in each source database:
- BiGG TOCTH: (S)-3-Hydroxyoctanoyl-CoA = H2O H2O + Trans oct-2-enoyl-coa
